Regulog: TtrR - Enterobacteriales
Species: Enterobacteriales
Database: RegPrecise 3
Biological process: Tetrathionate reduction
Effector: Tetrathionate
Regulator family: LuxR
Regulator type: Transcription factor
Regulation mode: activator
Genomes: Salmonella typhimurium LT2 (5 genes); Serratia proteamaculans 568 (5 genes); Edwardsiella tarda EIB202 (5 genes); Proteus mirabilis HI4320 (5 genes)
Most common sites: TCTATTGTGGTTAACCACATACCC, GGGTATGTGGTTAACCACAATAGA, AATATTGTGGTTTACCACATTCCC, GGGAATGTGGTAAACCACAATATT, CCTATTGTGGAAAACCACAATAGC, GCTATTGTGGTTTTCCACAATAGG

Regulated gene orthologs, most conserved first:
- ttrS (Tetrathionate reduction sensor protein TtrS): 4 of 4 genomes (STM1386, Spro_1066, ETAE_1646, PMI1684)
- ttrR (Tetrathionate reduction response regulator protein TtrR, LuxR family): 4 of 4 genomes (STM1387, Spro_1065, ETAE_1645, PMI1685)
- ttrB (Tetrathionate reductase, subunit B): 4 of 4 genomes (STM1385, Spro_1067, ETAE_1647, PMI1683)
- ttrC (Tetrathionate reductase subunit C): 4 of 4 genomes (STM1384, Spro_1068, ETAE_1648, PMI1682)
- ttrA (Tetrathionate reductase subunit A): 4 of 4 genomes (STM1383, Spro_1069, ETAE_1649, PMI1681)
